ZNF454: pathway-derived functional interactions
Reactome functional interaction network. Organism: Homo sapiens.

ZNF454 is acted on by [expression control] ZNF274.